Organism: Homo sapiens

Complexes listed under this subunit:
- [this subunit] x2 [PDB; PDB:3iug]

Subunit: ARHGAP32